5-METHYL-THF-GLU-N (cpd37223) in ModelSEED biochemistry

formula C20H23N7O5R, charge -1; SMILES *C(=O)CC[C@H](NC(=O)c1ccc(NC[C@H]2CNc3nc(N)[nH]c(=O)c3N2C)cc1)C(=O)[O-]

Synonyms: a 5-methyltetrahydrofolate; an N5-methyltetrahydrofolate

MetaCyc 5-METHYL-THF-GLU-N

Consumed in:
- 2 Oxidized-ferredoxins + 5-METHYL-THF-GLU-N <=> 2 H+ + METHYLENE-THF-GLU-N + 2 Reduced-ferredoxins (rxn42418, EC 1.5.7.1)
- Homocysteine + 5-METHYL-THF-GLU-N <=> L-Methionine + THF-GLU-N (rxn45139, EC 2.1.1.13)
- NAD + 5-METHYL-THF-GLU-N <=> NADH + H+ + METHYLENE-THF-GLU-N (rxn47086, EC 1.5.1.20)
- H+ + 3-Methylthiopropionate + 5-METHYL-THF-GLU-N <=> DMSP + THF-GLU-N (rxn47120, EC 2.1.1.269)
- H+ + 5-METHYL-THF-GLU-N + cob(I)alamin-[methionine synthase] <=> METHIONINE-SYNTHASE-METHYLCOBALAMIN + THF-GLU-N (rxn57070)
- NAD-P-OR-NOP + 5-METHYL-THF-GLU-N <=> H+ + METHYLENE-THF-GLU-N + NADH-P-OR-NOP (rxn57288)
- 2 NAD + 2 Reduced-ferredoxins + 5-METHYL-THF-GLU-N <=> 2 NADH + METHYLENE-THF-GLU-N + 2 Oxidized-ferredoxins (rxn58370)
- NADP + 5-METHYL-THF-GLU-N <=> NADPH + H+ + METHYLENE-THF-GLU-N (rxn59600)